iCstrKCNa01FB23 (BioModels MODEL2304270005): Inositol phosphate metabolism
Organism: Corynebacterium striatum
2 reactions and 3 genes.

reaction | equation | compartment | EC | gene rule | PMID
MI1PP: Myo-inositol 1-phosphatase | H2O + 1D-myo-Inositol 1-phosphate -> Myo-Inositol + Phosphate | cytosol | 3.1.3.25 | WP_086891104 or WP_086891261 | -
TPI: Triose-phosphate isomerase | Dihydroxyacetone phosphate <-> Glyceraldehyde 3-phosphate | cytosol | 5.3.1.1 | WP_046645945 | -

Genes: WP_086891104, WP_086891261, WP_046645945